arachidonate biosynthesis V (8-detaturase, mammals) (MetaCyc pathway; reactions matched in BKMS-react)

- acyl-CoA (8-3)-desaturase (EC 1.14.19.44) [Homo sapiens FADS1; Mus musculus Fads1]: (8Z,11Z,14Z)-icosa-8,11,14-trienoyl-CoA + 2 ferrocytochrome b5 + O2 + 2 H+ = arachidonoyl-CoA + 2 ferricytochrome b5 + 2 H2O
   note: natural substrates, protein
   ids: MetaCyc RXN-16064; BRENDA BR51508,BS433635
-  (EC 1.14.19); acyl-CoA 6-desaturase (EC 1.14.19.3) [Homo sapiens FADS2; Mus musculus Fads2]: (11Z,14Z)-Icosadienoyl-CoA + 2 Ferrocytochrome b5 + Oxygen + 2 H+ <=> 8,11,14-Eicosatrienoyl-CoA + 2 Ferricytochrome b5 + 2 H2O
   note: natural substrates, protein
   ids: MetaCyc RXN-17105
- very-long-chain enoyl-CoA reductase (EC 1.3.1.93) [Homo sapiens TECR; Mus musculus Tecr; Saccharomyces cerevisiae S288C TSC13; Arabidopsis thaliana ECR]: (11Z,14Z)-icosadienoyl-CoA + NADP+ = (2E,11Z,14Z)-icosatrienoyl-CoA + NADPH + H+
   note: natural substrates
   ids: MetaCyc RXN-16097
- very-long-chain 3-oxoacyl-CoA synthase (EC 2.3.1.199) [Homo sapiens ELOVL1, ELOVL2, ELOVL3, ELOVL4, ELOVL5, ELOVL6, ELOVL7; Mus musculus Elovl1, Elovl2, Elovl3, Elovl4, Elovl5, Elovl6, Elovl7; Saccharomyces cerevisiae S288C ELO1, ELO2, ELO3; Arabidopsis thaliana FDH, KCS11, KCS12, HIC, KCS14, KCS15, KCS16, KCS17, FAE1, KCS19, KCS1, KCS20]: malonyl-CoA + linoleoyl-CoA + H+ = (11Z,14Z)-3-oxoicosadienoyl-CoA + CO2 + coenzyme A
   note: natural substrates
   ids: MetaCyc RXN-16094
- very-long-chain 3-oxoacyl-CoA reductase (EC 1.1.1.330) [Homo sapiens HSD17B12; Mus musculus Hsd17b12; Saccharomyces cerevisiae S288C IFA38; Arabidopsis thaliana KCR1]: (3R,11Z,14Z)-3-hydroxyicosadienoyl-CoA + NADP+ = (11Z,14Z)-3-oxoicosadienoyl-CoA + NADPH + H+
   note: natural substrates
   ids: MetaCyc RXN-16095
- very-long-chain (3R)-3-hydroxyacyl-CoA dehydratase (EC 4.2.1.134) [Homo sapiens HACD1, HACD2, HACD3, HACD4; Mus musculus Hacd1, Hacd2, Hacd3, Hacd4; Saccharomyces cerevisiae S288C PHS1; Arabidopsis thaliana PAS2]: (3R,11Z,14Z)-3-hydroxyicosadienoyl-CoA = (2E,11Z,14Z)-icosatrienoyl-CoA + H2O
   note: natural substrates
   ids: MetaCyc RXN-16096
Gene names in square brackets are Swiss-Prot proteins with that EC number.